# Balsalazide Drug Metabolism Action Pathway (SMP0143444, PW145112)

Organism: Homo sapiens
Category: Metabolite Pathway / Drug Action

## Compounds and other labels in the diagram
Balsalazide